# Coronary Artery Vasospasm
Organism: Homo sapiens
Source: DisGeNet, disease

Members (3):
- ARHGAP9, NOS3, PON1